Phosphatidylglycerophosphate
============================

SwissLipids class SLM:000477285.
Abbreviation: PGP
Parent class: Glycerophosphoglycerophosphates
Formula: C8H11O13P2R2
SMILES: OC(COP([O-])([O-])=O)COP([O-])(=O)OCC(COC([*])=O)OC([*])=O
ChEBI: CHEBI:60522
Subclasses: 1,2-diacyl-sn-glycero-3-phospho-(1'-sn-glycerol-3'-phosphate)
Lipid structures in the class: 6556